EC 1.10.3.3: L-ascorbate oxidase (BRENDA) (part 3 of 4)
Reaction: 4 L-ascorbate + O2 = 4 monodehydroascorbate + 2 H2O

Protein in Triticum aestivum: studied in [Every 1999]
Substrates and products in Triticum aestivum: 2 L-ascorbate + O2 -> 2 L-dehydroascorbate + 2 H2O [Every 1999]; D-isoascorbate + O2 <=> 2-dehydroisoascorbate + H2O [Every 1999]; D-isoascorbic acid + O2 -> 2-dehydroisoascorbate + H2O [Every 1999]
KM in Triticum aestivum: 0.3 mM for L-ascorbate [Every 1999]; 0.53 mM for D-isoascorbate [Every 1999]
Subunits in Triticum aestivum: dimer (2 * 72000, basic enzyme, SDS-PAGE) [Every 1999]
Molecular weight in Triticum aestivum: 72000 Da (2 * 72000, basic enzyme, SDS-PAGE) [Every 1999]; 139000 Da (basic enzyme, gel filtration) [Every 1999]; 140000 Da (acidic enzyme, gel filtration) [Every 1999]
pH optimum in Triticum aestivum: 6.2 (basic enzyme) [Every 1999]
Temperature optimum in Triticum aestivum: 50 °C [Every 1999]
pH stability in Triticum aestivum: 5-9 [Every 1999]
Thermal stability in Triticum aestivum: 40 °C (stable for 30 min) [Every 1999]
Purification in Triticum aestivum: ammonium sulfate, phenyl Sepharose, Sephacryl S-300, Q-Sepharose, preparative isoelectric focusing, basic and acidic enzyme purified from flour, ammonium sulfate, phenyl Sepharose, Q-Sepharose, Mono S, Superdex 200, basic and acidic enzyme purified from immature kernels [Every 1999]

Protein in Acremonium sp.: studied in [Murata 2006, Murata 2007]; HI-25 [Murata 2008]
Natural substrates and products in Acremonium sp.: 2 L-ascorbic acid + O2 -> 2 L-dehydroascorbic acid + 2 H2O [Murata 2006]
Substrates and products in Acremonium sp.: 2,6-dichloroindophenol + O2 -> oxidized 2,6-dichloroindophenol + H2O (2,6-dichloroindophenol is an effective electron-transfer mediator for the enzyme, while ferrocyanide and cytochrome c are poor mediators) [Murata 2006]; the active site binding pocket of ascorbate oxidase is specific for ascorbate10 and the electron transfer of ascorbate oxidase is strongly dependent on the nature of the electron donor, overview [Murata 2006]; the oxidative activity of ascorbate oxidase is dominated by the highly selective substrate-binding affinity based on electrostatic interaction beyond the one-electron redox potential difference between type 1 copper site of ascorbate oxidase and substrate [Murata 2008]
Metals and ions in Acremonium sp.: Cu2+ (a multicopper oxidase, contains type 1 Cu2+, binding residues are His445, Cys507, His512, and Met517) [Murata 2006]; copper (the oxidative activity of ascorbate oxidase is dominated by the highly selective substrate-binding affinity based on electrostatic interaction beyond the one-electron redox potential difference between type 1 copper site of ascorbate oxidase and substrate) [Murata 2008]
Activators (+) in Acremonium sp.: immobilization method using self-assembled monolayer and a polymer membrane mixed system is effective for the direct electron transfer reactions of not only native ascorbate oxidase, but also poly(ethylene oxide)-modified ascorbate oxidases [Murata 2007]
pH optimum in Acremonium sp.: 4.5 (ascorbate oxidation optimum) [Murata 2006]; 7.5 (optimum for the electrochemical catalytic reaction) [Murata 2006]
pH range in Acremonium sp.: pH profile, overview [Murata 2006]
Temperature optimum in Acremonium sp.: 25 °C (assay at) [Murata 2006]
Names used in Acremonium sp.: ascorbate oxidase [Murata 2006]; ASOM [Murata 2006, Murata 2008, Murata 2007]

Protein in Chaetomorpha linum: studied in [Caputo 2010]
Natural substrates and products in Chaetomorpha linum: 4 L-ascorbate + O2 -> 4 monodehydroascorbate + 2 H2O [Caputo 2010]
Metals and ions in Chaetomorpha linum: Cu2+ (a multicopper oxidase) [Caputo 2010]; NaCl (induces the ascorbate oxidase activity) [Caputo 2010]
Function in Chaetomorpha linum: evolution (AAO belongs to the large family of multicopper oxidases. AAO labelling in the cytosol, walls and chloroplasts of Chaetomorpha linum cells, whereas in angiosperms this enzyme is almost exclusively confined to the extracellular matrix, possible function of AAO in adaptation and functional evolution of its cellular location, overview) [Caputo 2010]
Expression in Chaetomorpha linum: up-regulated (NaCl-induced ascorbate oxidase activity) [Caputo 2010]
Localisation in Chaetomorpha linum: cell wall [Caputo 2010]; chloroplast [Caputo 2010]; cytosol [Caputo 2010]
Source tissue in Chaetomorpha linum: algal filaments [Caputo 2010]
pH optimum in Chaetomorpha linum: 5.8 (electrophoretic assay at) [Caputo 2010]; 7.8 (spectrophotometric assay at) [Caputo 2010]
Names used in Chaetomorpha linum: AAO [Caputo 2010]; ASC oxidase [Caputo 2010]; ascorbate oxidase [Caputo 2010]

Protein in Solanum lycopersicum: AO (Q4VDN6) [Garchery 2013, De Tullio 2013]
Natural substrates and products in Solanum lycopersicum: 4 L-ascorbate + O2 -> 4 monodehydroascorbate + 2 H2O [Garchery 2013, De Tullio 2013]
Function in Solanum lycopersicum: malfunction (a diminution in ascorbate oxidase activity affects carbon allocation and improves yield in tomato under water deficit, overview. RNAi knockout plants show increased fruit yield under three conditions where assimilate became limiting for wild-type plants: when fruit trusses are left unpruned, when leaves are removed or when water supply is limited. Several alterations in the transgenic lines can contribute to the improved yield and favour transport of assimilate from leaves to fruits in the ascorbate oxidase lines. RNAi lines show altered sink strength) [Garchery 2013]; physiological function (ascorbate oxidase is an apoplastic enzyme, which controls the redox state of the apoplastic ascorbate pool, effects of ascorbate oxidase on the apoplastic redox state, overview) [Garchery 2013]; evolution (phylogenetic tree of plant ascorbate oxidases, overview) [De Tullio 2013]; physiological function (the enzyme is involved in antioxidant and redox regulation, overview. The protein catalyzes a complex reaction, with the safe reduction of molecular oxygen into water, without the release of reactive oxygen species, like hydrogen peroxide, superoxide anion, which result from partial O2 reduction) [De Tullio 2013]
Localisation in Solanum lycopersicum: apoplast [Garchery 2013]; cell wall (the enzyme is mostly present at the peripheral region of the cell wall, in close contact with the membrane) [De Tullio 2013]; no activity in chloroplast [De Tullio 2013]
Source tissue in Solanum lycopersicum: fruit [Garchery 2013]; leaf [Garchery 2013, De Tullio 2013]
Variants in Solanum lycopersicum: construction of RNAi knockout plants lacking AAO activity, phenotype, overview. RNAi tomato lines have reduced ascorbate oxidase transcript and activity in leaves. Stomatal conductance is increased in transgenic ascorbate oxidase lines [Garchery 2013]
Cloning in Solanum lycopersicum: expression of RNAi constructs in tomato plants using transfection of WVa106 tomato cotyledons via Agrobacterium strain GV3101, real-time quantitative PCR expression analysis [Garchery 2013]; phylogenetic analysis [De Tullio 2013]
Names used in Solanum lycopersicum: ascorbate oxidase [Garchery 2013, De Tullio 2013]

Protein in Citrus unshiu: satsuma mandarin [Nazamid bin 1994]
Substrates and products in Citrus unshiu: 2 L-ascorbate + O2 -> 2 L-dehydroascorbate + 2 H2O [Nazamid bin 1994]
Inhibitors (-) in Citrus unshiu: cyanide (complete inhibition) [Nazamid bin 1994]; diethyldithiocarbamate (complete inhibition) [Nazamid bin 1994]; Metabisulfite (complete inhibition) [Nazamid bin 1994]
Subunits in Citrus unshiu: dimer (1 * 74000 + 1 * 62000, SDS-PAGE) [Nazamid bin 1994]
Molecular weight in Citrus unshiu: 62000 Da (1 * 74000 + 1 * 62000, SDS-PAGE) [Nazamid bin 1994]; 74000 Da (1 * 74000 + 1 * 62000, SDS-PAGE) [Nazamid bin 1994]; 141000 Da (gel filtration) [Nazamid bin 1994]
pH optimum in Citrus unshiu: 5.5 [Nazamid bin 1994]
Temperature optimum in Citrus unshiu: 45 °C [Nazamid bin 1994]
pH stability in Citrus unshiu: 5-8 [Nazamid bin 1994]
Thermal stability in Citrus unshiu: 50 °C (stable for 5 min) [Nazamid bin 1994]
Purification in Citrus unshiu: ammonium sulfate, DEAE-Toyopearl, CM-Sephadex, Sephadex G-100 [Nazamid bin 1994]

Protein in Aspergillus flavus: studied in [Braunschmid 2020]
Substrates and products in Aspergillus flavus: 2,2'-azino-bis(3-ethylbenzothiazoline-6-sulfonic acid) + O2 -> ? [Braunschmid 2020]; 4 L-ascorbate + O2 -> 4 monodehydroascorbate + 2 H2O [Braunschmid 2020]; syringaldezine and guaiacol are not oxidized [Braunschmid 2020]
Metals and ions in Aspergillus flavus: copper (multi-copper oxidase) [Braunschmid 2020]
KM in Aspergillus flavus: 0.16 mM for L-ascorbate (pH 5.0, 30°C) [Braunschmid 2020]; 1.89 mM for 2,2'-azino-bis(3-ethylbenzothiazoline-6-sulfonic acid) (pH 3.4, 30°C) [Braunschmid 2020]
Specific activity in Aspergillus flavus: 11.56 µmol/min/mg (substrate: 2,2'-azino-bis(3-ethylbenzothiazoline-6-sulfonic acid), pH 3.4, 30°C) [Braunschmid 2020]
pH optimum in Aspergillus flavus: 3.4 (substrate: 2,2'-azino-bis(3-ethylbenzothiazoline-6-sulfonic acid)) [Braunschmid 2020]; 5 (substrate: L-ascorbate) [Braunschmid 2020]
Temperature optimum in Aspergillus flavus: 40 °C (substrate: 2,2'-azino-bis(3-ethylbenzothiazoline-6-sulfonic acid) or L-ascorbate) [Braunschmid 2020]
Thermal stability in Aspergillus flavus: 40 °C (24 h, the enzyme retains 70% of its ascorbate oxidase activity) [Braunschmid 2020]
Cloning in Aspergillus flavus: best expressed in Pichia pastoris [Braunschmid 2020]
Names used in Aspergillus flavus: Af_AO1 [Braunschmid 2020]

Protein in Cucurbita moschata: studied in [Esaka 1985, Silano 2019]
Substrates and products in Cucurbita moschata: 4 L-ascorbate + O2 -> 4 monodehydroascorbate + 2 H2O [Silano 2019]
Source tissue in Cucurbita moschata: exocarp [Silano 2019]
Molecular weight in Cucurbita moschata: 61000 Da (calculated from sequence) [Silano 2019]
pH optimum in Cucurbita moschata: 6 [Esaka 1985]; 6-8 (at 30°C) [Silano 2019]
pH range in Cucurbita moschata: 5-9 (free enzyme: approx. 60% activity at pH 5.0, less than 10% activity at pH 9.0, immobilized enzyme: approx. 80% activity at pH 5.0, approx. 45% activity at pH 9.0) [Esaka 1985]
Temperature optimum in Cucurbita moschata: 30-40 °C (at pH 5.6) [Silano 2019]
Thermal stability in Cucurbita moschata: 15 °C (immobilized enzyme retains full activity for 3 months at pH 5.0-7.0, free enzyme looses 40-70% activity within one day at pH 5.0-7.0) [Esaka 1985]; 60 °C (free enzyme: 20 min, 90% loss of activity, immobilized enzyme: 10% loss of activity) [Esaka 1985]
Stability in Cucurbita moschata: immobilization within 6% Ca-alginate gel beads improves stability [Esaka 1985]
Application in Cucurbita moschata: analysis (rapid and simple determination of L-ascorbate in food with immobilized enzyme) [Esaka 1985]; food industry (the food enzyme is intended to be used in baking processes and cereal-based processes. It does not raise safety concerns under the intended conditions of use) [Silano 2019]

Protein in Hordeum vulgare: cv. Jubilant, two anionic isozymes A1 and A2, two cationic isozymes C2 and C3, one Cd-actiated cationic isozyme C1 [Tamas 2006]
Natural substrates and products in Hordeum vulgare: 2 L-ascorbic acid + O2 -> 2 L-dehydroascorbic acid + 2 H2O [Tamas 2006]
Substrates and products in Hordeum vulgare: 2 L-ascorbic acid + O2 -> 2 L-dehydroascorbic acid + 2 H2O (aerobic oxidation of ascorbate to the unstable ascorbate free radical; product: the radical plays a role as an electron acceptor in plant growth including plasma membrane electron transport, cell elongation and cell wall metabolism, overview) [Tamas 2006]
Metals and ions in Hordeum vulgare: Cu2+ (a blue copper-containing oxidase) [Tamas 2006]
Activators (+) in Hordeum vulgare: Cd2+ (cadmium-induced inhibition of apoplastic isozyme in barley roots, cationic isozyme C1 is activated by Cd2+) [Tamas 2006]
Inhibitors (-) in Hordeum vulgare: Cd2+ (cadmium-induced inhibition of apoplastic isozyme in barley roots, 50% inhibition of root growth at 1.0 mM 72 h after the treatment, root growth inhibition due to excess Cd is accompanied by a corresponding loss of plasma membrane integrity in root cells, cationic isozyme C1 is activated by Cd2+) [Tamas 2006]
Localisation in Hordeum vulgare: apoplast [Tamas 2006]; cell wall [Tamas 2006]; extracellular [Tamas 2006]; soluble [Tamas 2006]
Source tissue in Hordeum vulgare: root [Tamas 2006]
pH optimum in Hordeum vulgare: 5.8-7 (assay at) [Tamas 2006]
Names used in Hordeum vulgare: ascorbate oxidase [Tamas 2006]

Protein in Nicotiana tabacum: expression of enzyme gene in sense and antisense orientation [Yamamoto 2005]; AAO (Q40588) (induction of enzyme by light or auxin, salicylic acid inhibits) [Pignocchi 2003]; cv. Xanthi [Fotopoulos 2006]
Natural substrates and products in Nicotiana tabacum: 2 L-ascorbic acid + O2 -> 2 L-dehydroascorbic acid + 2 H2O [Fotopoulos 2006]; cell wall-localized enzyme that catalyses the oxidation of ascorbate to the unstable radical monodehydroascorbate, which rapidly disproportionates to yield dehydroascorbate and ascorbate, and thus contributes to the regulation of the ascorbic acid redox state regulating the cell redox status [Fotopoulos 2006]
Localisation in Nicotiana tabacum: cell wall [Fotopoulos 2006]
Variants in Nicotiana tabacum: construction of three transgenic enzyme overexpressing lines R50, R60, and R68, selected on the basis of enzyme expression and single transgene copy number, the overexpression has a slight effect on chlorophyll and carotinoid contents, and on sensitivity to oxidative stress, phenotypes, overview [Fotopoulos 2006]
Oxidation stability in Nicotiana tabacum: comparison of tolerance of wild-type and transgenic tobacco plants to oxidative stress, overview [Fotopoulos 2006]
Cloning in Nicotiana tabacum: overexpression of the enzyme in transgenic tobacco lines [Fotopoulos 2006]
Application in Nicotiana tabacum: agriculture (expression of enzyme gene in sense and antisense orientation, no significant differences in phenotype except for a delay in flowering time in antisense palnts. At high salinity, increase in percentage of germination, photosynthetic activity and seed yield in antisense plants. Sense plants show a very low redox state of apoplastic ascorbate and increased hydrogen peroxide contents in symplastic and apoplastic spaces) [Yamamoto 2005]; agriculture (expression of enzyme in sense- and antisense-orientations, enhanced enzyme activity oxidizes the apoplastic ascorbate pool, decreased enzyme activity increases the amount of ascorbate compared with dehydroascorbate. In sense and antisense plants, enzyme transcript levels are no longer subject to light/dark regulation. Relationship between enzyme activity and plant height and biomass) [Pignocchi 2003]
Names used in Nicotiana tabacum: ascorbate oxidase [Fotopoulos 2006]

Protein in Kalanchoe blossfeldiana: studied in [De Tullio 2007]
Natural substrates and products in Kalanchoe blossfeldiana: 2 L-ascorbic acid + O2 -> 2 L-dehydroascorbic acid + 2 H2O (the enzyme activity is up- or down-regulated in response to oxygen availability) [De Tullio 2007]
Substrates and products in Kalanchoe blossfeldiana: 2 L-ascorbic acid + O2 -> 2 L-dehydroascorbic acid + 2 H2O [De Tullio 2007]
Metals and ions in Kalanchoe blossfeldiana: Cu2+ (a plant blue-copper protein) [De Tullio 2007]
Inhibitors (-) in Kalanchoe blossfeldiana: the enzyme activity decreases during germination of under hypoxic conditions [De Tullio 2007]
Localisation in Kalanchoe blossfeldiana: cell wall (bound) [De Tullio 2007]
Source tissue in Kalanchoe blossfeldiana: leaf [De Tullio 2007]; the activity increases in the facultative CAM plant upon induction of the CAM cycle [De Tullio 2007]
pH optimum in Kalanchoe blossfeldiana: 5.8 (assay at) [De Tullio 2007]
Cloning in Kalanchoe blossfeldiana: quantitative expression analysis [De Tullio 2007]
Names used in Kalanchoe blossfeldiana: AAO [De Tullio 2007]; ascorbic acid oxidase [De Tullio 2007]

Protein in Citrullus lanatus: wild watermelon No. 1011171, and domesticated watermelon cv. Sanki [Nanasato 2005]
Natural substrates and products in Citrullus lanatus: 2 L-ascorbic acid + O2 -> 2 L-dehydroascorbic acid + 2 H2O (role of AO is regulation of cell division through controlled apoplastic Asc levels) [Nanasato 2005]
Substrates and products in Citrullus lanatus: 2 L-ascorbic acid + O2 -> 2 L-dehydroascorbic acid + 2 H2O [Nanasato 2005]
Activators (+) in Citrullus lanatus: high light conditions induce the enzyme [Nanasato 2005]
Inhibitors (-) in Citrullus lanatus: drought conditions suppress the enzyme [Nanasato 2005]
Localisation in Citrullus lanatus: cell wall (predominantly, 60% of total activity) [Nanasato 2005]; extracellular (24% of total activity) [Nanasato 2005]; soluble (16% of total activity) [Nanasato 2005]
Source tissue in Citrullus lanatus: leaf (comparison of enzyme activity in leaves of wild and domesticated water melon, overview) [Nanasato 2005]
pH optimum in Citrullus lanatus: 5.3 (assay at) [Nanasato 2005]
Temperature optimum in Citrullus lanatus: 25 °C (assay at) [Nanasato 2005]
Cloning in Citrullus lanatus: co-expression of cytochrome b561 and ascorbate oxidase [Nanasato 2005]

Protein in Lagenaria siceraria: bottle gourd [Chauhan 2010]
Substrates and products in Lagenaria siceraria: 2 L-ascorbate + O2 -> 2 L-dehydroascorbate + 2 H2O [Chauhan 2010]
KM in Lagenaria siceraria: 0.18 mM for L-ascorbate (free ascorbate oxidase, at pH 5.5 and 40°C) [Chauhan 2010]; 0.2 mM for L-ascorbate (immobilized ascorbate oxidase, at pH 6.0 and 40°C) [Chauhan 2010]
Localisation in Lagenaria siceraria: membrane [Chauhan 2010]
Source tissue in Lagenaria siceraria: fruit [Chauhan 2010]
pH optimum in Lagenaria siceraria: 5.5 (optimal pH of free ascorbate oxidase) [Chauhan 2010]; 6 (optimal pH of biosensor/immobilized ascorbate oxidase) [Chauhan 2010]
Temperature optimum in Lagenaria siceraria: 40 °C (optimal pH of freee and biosensor/immobilized ascorbate oxidase) [Chauhan 2010]
Storage in Lagenaria siceraria: 4°C, ascorbate oxidase immobilized onto egg shell membrane through glutaraldehyde coupling in 0.1 M sodium phosphate EDTA buffer pH 5.6, 120 days, 50% loss of activity [Chauhan 2010]
Purification in Lagenaria siceraria: ammonium sulfate precipitation, DEAE-Sephacel column chromatography, and Sephadex G-100 gel filtration [Chauhan 2010]
Names used in Lagenaria siceraria: ascorbate oxidase [Chauhan 2010]

Protein in Vigna unguiculata: studied in [Wawire 2011]
Natural substrates and products in Vigna unguiculata: 4 L-ascorbate + O2 -> 4 monodehydroascorbate + 2 H2O [Wawire 2011]
Function in Vigna unguiculata: metabolism (stability of total vitamin C in situ was strongly dependent on the plant maturity stage and the processing conditions applied) [Wawire 2011]; physiological function (ascorbate/dehydroascorbate play important roles in plant growth) [Wawire 2011]
Localisation in Vigna unguiculata: cell wall [Wawire 2011]
Source tissue in Vigna unguiculata: leaf (total vitamin C content and L-ascorbate/dehydroascorbate ratio in leaves change at different stages of maturity. Young leaves likely contain a lower L-ascorbate/dehydroascorbate ratio than older leaves) [Wawire 2011]
pH optimum in Vigna unguiculata: 5.6 (assay at) [Wawire 2011]
Temperature optimum in Vigna unguiculata: 25 °C (assay at) [Wawire 2011]
Thermal stability in Vigna unguiculata: enzyme thermal stability in freshly harvested 4, 6, or 8 weeks old leaves and in leaves of the same ages stored at -80°C and thawed at 25°C, overview. In situ thermal inactivation of AAO in cowpea leaves follows first-order kinetics with an Arrhenius dependence [Wawire 2011]; 90 °C (thermal inactivation of AAO follows first-order reaction kinetics. Heating at temperatures above 90°C for short times results in a complete AAO inactivation, resulting in a protective effect of L-ascorbic acid toward enzyme-catalyzed oxidation) [Wawire 2011]
Names used in Vigna unguiculata: AAO [Wawire 2011]; ascorbic acid oxidase [Wawire 2011]

Protein in Cucumis melo: mvaS (Q5M5B4), mvaA (Q5M5B5) (mvaS (Q5M5B4): gene AO4; variety reticulatus, F1 alpha hybrid, gene AO4; mvaA (Q5M5B5): gene AO1; variety reticulatus, F1 alpha hybrid, gene AO1) [Sanmartin 2007]
Natural substrates and products in Cucumis melo: 2 L-ascorbic acid + O2 -> 2 L-dehydroascorbic acid + 2 H2O (the gene expression is transcriptionally regulated during fruit development and in response to hormonal cues associated with the control of cell growth and the stress response) [Sanmartin 2007]
Substrates and products in Cucumis melo: 2 L-ascorbic acid + O2 -> 2 L-dehydroascorbic acid + 2 H2O [Sanmartin 2007]
Metals and ions in Cucumis melo: Cu2+ (copper-containing enzyme) [Sanmartin 2007]
Activators (+) in Cucumis melo: AO4 expression is activated upon germination, and also regulated in response to wounding and heat stress, by hormones abscisic acid, salicylic acid and jasmonates, ascorbic acid and copper, overview [Sanmartin 2007]
Source tissue in Cucumis melo: flower (high expression level of isozyme AO1) [Sanmartin 2007]; fruit (high expression level of isozyme AO1, differential expression of the ascorbate oxidase multigene family during fruit development and in response to stress, overview) [Sanmartin 2007]; differential expression of the ascorbate oxidase multigene family during fruit development and in response to stress, overview [Sanmartin 2007]; vegetative cell (high expression level of isozyme AO4) [Sanmartin 2007]
Cloning in Cucumis melo: gene-specific expression studies of the AO gene family in melon reveal that only CmAO1 and CmAO4 are transcriptionally active and differentially regulated dependent on tissue, developmental stage and external stimuli, overview [Sanmartin 2007]
Names used in Cucumis melo: ascorbate oxidase [Sanmartin 2007]

Protein in Brassica oleracea: cabbage [Hallaway 1970]
Substrates and products in Brassica oleracea: L-ascorbate + O2 <=> monodehydroascorbate + H2O [Hallaway 1970]
Inhibitors (-) in Brassica oleracea: 8-hydroxyquinoline (1 mM, 42% inhibition of enzyme from soluble fraction) [Hallaway 1970]; azide (1 mM, 42% inhibition of enzyme from soluble fraction) [Hallaway 1970]; diethyldithiocarbamate (1 mM, 75% inhibition of enzyme from soluble fraction, 60% inhibition of enzyme from cell-wall preparatin) [Hallaway 1970]
KM in Brassica oleracea: 10 mM for L-ascorbate (enzyme from soluble fraction and cell-wall preparation) [Hallaway 1970]
Localisation in Brassica oleracea: cell wall [Hallaway 1970]; soluble [Hallaway 1970]
Source tissue in Brassica oleracea: leaf [Hallaway 1970]
pH optimum in Brassica oleracea: 6 (enzyme from soluble fraction and cell-wall preparation) [Hallaway 1970]

Protein in Arabidopsis thaliana: mutant, T-DNA inserted into enzyme gene [Yamamoto 2005]; studied in [Batth 2017]
Natural substrates and products in Arabidopsis thaliana: L-ascorbate + O2 -> monodehydroascorbate + H2O [Batth 2017]
Source tissue in Arabidopsis thaliana: root [Batth 2017]; shoot [Batth 2017]
Variants in Arabidopsis thaliana: mutant with T-DNA inserted into enzyme gene, delay in flowering time, at high salinity, increase in percentage of germination, photosynthetic activity and seed yield [Yamamoto 2005]
Names used in Arabidopsis thaliana: AAO1 (isoform) [Batth 2017]; AAO2 (isoform) [Batth 2017]; AAO3 (isoform) [Batth 2017]; Aao4 (isoform) [Batth 2017]

Protein in Capsicum annuum: Q9M685 (induction of enzyme by wouding or treatment with cellulase or araquidonic acid) [Garcia-Pineda 2004]; studied in [Aloni 2008]
Localisation in Capsicum annuum: apoplast [Aloni 2008]; symplast [Aloni 2008]
Source tissue in Capsicum annuum: flower (bud of) [Garcia-Pineda 2004]; almost no enzyme expression and activity in leaf [Garcia-Pineda 2004]; root [Garcia-Pineda 2004]; stem [Garcia-Pineda 2004]; fruit [Aloni 2008]
Names used in Capsicum annuum: ascorbate oxidase [Aloni 2008]

Protein in Oryza sativa: studied in [Batth 2017]
Natural substrates and products in Oryza sativa: L-ascorbate + O2 -> monodehydroascorbate + H2O [Batth 2017]
Expression in Oryza sativa: up-regulated (isoform AAO2 is the most stress responsive gene in response to salinity and drought stress in rice shoots. On the other hand, isoforms AAO3 and AAO4 show enhanced expression in roots under salinity/drought stresses) [Batth 2017]
Source tissue in Oryza sativa: root [Batth 2017]; shoot [Batth 2017]
Names used in Oryza sativa: AAO1 (isoform) [Batth 2017]; AAO2 (isoform) [Batth 2017]; AAO3 (isoform) [Batth 2017]; Aao4 (isoform) [Batth 2017]

Protein in Glycine max / Sorghum bicolor: studied in [Batth 2017]
Natural substrates and products in Glycine max / Sorghum bicolor: L-ascorbate + O2 -> monodehydroascorbate + H2O [Batth 2017]
Source tissue in Glycine max / Sorghum bicolor: root [Batth 2017]; shoot [Batth 2017]
Names used in Glycine max / Sorghum bicolor: AAO1 (isoform) [Batth 2017]; AAO2 (isoform) [Batth 2017]; AAO3 (isoform) [Batth 2017]; Aao4 (isoform) [Batth 2017]

Protein in Homo sapiens: studied in [Chen 2016, Zhang 2020]
Natural substrates and products in Homo sapiens: L-ascorbate + O2 -> monodehydroascorbate + H2O [Chen 2016]
KM in Homo sapiens: 0.003 mM for L-ascorbate (pH and temperature not specified in the publication) [Chen 2016]
kcat in Homo sapiens: 4.54 s-1 for L-ascorbate (pH and temperature not specified in the publication) [Chen 2016]
Function in Homo sapiens: a rapid and sensitive ratiometric fluorescence sensing method for the detection of ascorbic acid and ascorbate oxidase is developed [Zhang 2020]
Source tissue in Homo sapiens: Hs-27 cell [Chen 2016]; blood serum [Zhang 2020]
Names used in Homo sapiens: AA-ox [Zhang 2020]

References:
[Hallaway 1970] Hallaway, M.; Phethean P.D.; Taggart, J. A critical study of the intracellular distribution of ascorbate oxidase and a comparison of the kinetics of the soluble and cell-wall enzyme (1970), Phytochemistry, 9, 935-944.
[Esaka 1985] Esaka, M.; Suzuki, K.; Kubota, K. Determination method for L-ascorbic acid in foods with immobilized ascorbate oxidase (1985), Agric. Biol. Chem., 49, 2955-2960.
[Nazamid bin 1994] Nazamid bin, S.; Fujita, S.; Haraguchi, K.; Tono, T. Purification and characterisation of basic ascorbate oxidase from satsuma mandarin (Citrus unshiu Marc). (1994), J. Sci. Food Agric., 65, 153-156.
[Every 1999] Every, D. Purification and characterisation of ascorbate oxidase from flour and immature wheat kernels. (1999), J. Cereal Sci., 30, 245-254.
[Yamamoto 2005] Yamamoto, A.; Bhuiyan, M.N.; Waditee, R.; Tanaka, Y.; Esaka, M.; Oba, K.; Jagendorf, A.T.; Takabe, T. Suppressed expression of the apoplastic ascorbate oxidase gene increases salt tolerance in tobacco and Arabidopsis plants (2005), J. Exp. Bot., 56, 1785-1796.
[Pignocchi 2003] Pignocchi, C.; Fletcher, J.M.; Wilkinson, J.E.; Barnes, J.D.; Foyer, C.H. The function of ascorbate oxidase in tobacco (2003), Plant Physiol., 132, 1631-1641.
[Garcia-Pineda 2004] Garcia-Pineda, E.; Castro-Mercado, E.; Lozoya-Gloria, E. Gene expression and enzyme activity of pepper (Capsicum annuum L.) ascorbate oxidase during elicitor and wounding stress (2004), Plant Sci., 166, 237-243.
[Murata 2006] Murata, K.; Sugihara, M.; Nakamura, N.; Ohno, H. Ascorbate oxidase-catalyzed electrochemical reduction of dioxygen using 2,6-dichloroindophenol as an electron-transfer mediator (2006), Chem. Lett., 35, 1232-1233.
[Fotopoulos 2006] Fotopoulos, V.; Sanmartin, M.; Kanellis, A.K. Effect of ascorbate oxidase over-expression on ascorbate recycling gene expression in response to agents imposing oxidative stress (2006), J. Exp. Bot., 57, 3933-3943.
[De Tullio 2007] De Tullio, M.C.; Ciraci, S.; Liso, R.; Arrigoni, O. Ascorbic acid oxidase is dynamically regulated by light and oxygen. A tool for oxygen management in plants? (2007), J. Plant Physiol., 164, 39-46.
[Nanasato 2005] Nanasato, Y.; Akashi, K.; Yokota, A. Co-expression of cytochrome b561 and ascorbate oxidase in leaves of wild watermelon under drought and high light conditions (2005), Plant Cell Physiol., 46, 1515-1524.
[Tamas 2006] Tamas, L.; Bocova, B.; Huttova, J.; Mistrik, I.; Olle, M. Cadmium-induced inhibition of apoplastic ascorbate oxidase in barley roots (2006), Plant Growth Regul., 48, 41-49.
[Sanmartin 2007] Sanmartin, M.; Pateraki, I.; Chatzopoulou, F.; Kanellis, A.K. Differential expression of the ascorbate oxidase multigene family during fruit development and in response to stress (2007), Planta, 225, 873-885.
[Murata 2008] Murata, K.; Nakamura, N.; Ohno, H. Elucidation of the factors affecting the oxidative activity of Acremonium sp. HI-25 ascorbate oxidase by an electrochemical approach (2008), Biochem. Biophys. Res. Commun., 367, 457-461.
[Murata 2007] Murata, K.; Nakamura, N.; Ohno, H. Direct electron transfer reaction of ascorbate oxidase immobilized by a self-assembled monolayer and polymer membrane combined system (2007), Electroanalysis, 19, 530-534.
[Aloni 2008] Aloni, B.; Karni, L.; Deventurero, G.; Turhan, E.; Aktas, H. Changes in ascorbic acid concentration, ascorbate oxidase activity, and apoplastic pH in relation to fruit development in pepper (Capsicum annuum L.) and the occurrence of blossom-end rot (2008), J. Hortic. Sci. Biotechnol., 83, 100-105.
[Chauhan 2010] Chauhan, N.; Dahiya, T.; Priyank, P.; Pundir, C. Fabrication of an amperometric ascorbate biosensor using egg shell membrane bound Lagenaria siceraria fruit ascorbate oxidase (2010), J. Mol. Catal. B, 67, 66-71.
[Caputo 2010] Caputo, E.; Ceglie, V.; Lippolis, M.; La Rocca, N.; De Tullio, M. Identification of a NaCl-induced ascorbate oxidase activity in Chaetomorpha linum suggests a novel mechanism of adaptation to increased salinity (2010), Environ. Exp. Bot., 69, 63-67.
[Wawire 2011] Wawire, M.; Oey, I.; Mathooko, F.; Njoroge, C.; Shitanda, D.; Hendrickx, M. Thermal stability of ascorbic acid and ascorbic acid oxidase in african cowpea leaves (Vigna unguiculata) of different maturities (2011), J. Agric. Food Chem., 59, 1774-1783.
[Garchery 2013] Garchery, C.; Gest, N.; Do, P.T.; Alhagdow, M.; Baldet, P.; Menard, G.; Rothan, C.; Massot, C.; Gautier, H.; Aarrouf, J.; Fernie, A.R.; Stevens, R. A diminution in ascorbate oxidase activity affects carbon allocation and improves yield in tomato under water deficit (2013), Plant Cell Environ., 36, 159-175.
[De Tullio 2013] De Tullio, M.; Guether, M.; Balestrini, R. Ascorbate oxidase is the potential conductor of a symphony of signaling pathways (2013), Plant Signal. Behav., 8, e23213.
[Batth 2017] Batth, R.; Singh, K.; Kumari, S.; Mustafiz, A. Transcript profiling reveals the presence of abiotic stress and developmental stage specific ascorbate oxidase genes in plants (2017), Front. Plant Sci., 8, 198 .
[Chen 2016] Chen, C.; Fan, S.; Li, C.; Chong, Y.; Tian, X.; Zheng, J.; Fu, P.; Jiang, X.; Wamer, W.; Yin, J. Platinum nanoparticles inhibit antioxidant effects of vitamin C via ascorbate oxidase-mimetic activity (2016), J. Mater. Chem. B, 4, 7895-7901 .
[Silano 2019] Silano, V.; Barat Baviera, J.M.; Bolognesi, C.; Brueschweiler, B.J.; Cocconcelli, P.S.; Crebelli, R.; Gott, D.M.; Grob, K.; Lampi, E.; Mortensen, A.; Riviere, G.; Steffensen, I.L.; Tlustos, C.; Van Loveren, H.; Vernis, L.; Zorn, H.; Glandorf, B.; Herman, L.; Penninks, A.; Arcella, D.; Liu, Y.; Mai, M.a.i.a. Safety evaluation of the food enzyme L-ascorbate oxidase from Cucurbita pepo L. and Cucurbita moschata Duchesne (2019), EFSA J., 17, e05740 .
[Braunschmid 2020] Braunschmid, V.; Fuerst, S.; Perz, V.; Zitzenbacher, S.; Hoyo, J.; Fernandez-Sanchez, C.; Tzanov, T.; Steinkellner, G.; Gruber, K.; Nyanhongo, G.S.; Ribitsch, D.; Guebitz, G.M. A fungal ascorbate oxidase with unexpected laccase activity (2020), Int. J. Mol. Sci., 21, 5754 .
[Zhang 2020] Zhang, J.; Liu, J.; Wang, M.; Su, X. Determination of ascorbic acid and ascorbate oxidase based on quaternary CuInZnS QDs/thiochrome ratiometric fluorescence sensing system (2020), Talanta, 214, 120814 .